# Quillaic acid 3-O-beta-D-xylosyl-1,3-(beta-D-galactosyl-1,2)-beta-D-glucuronide-28-O-beta-D-xylosyl-1,4-alpha-L-rhamnosyl-1,2-beta-D-fucoside + UDP-D-xylose <=> Quillaic acid 3-O-beta-D-xylosyl-1,3-(beta-D-galactosyl-1,2)-beta-D-glucuronide-28-O-beta-D-xylosyl-1,3-beta-D-xylosyl-1,4-alpha-L-rhamnosyl-1,2-beta-D-fucoside + UDP
KEGG reaction R13161

## Equation
Quillaic acid 3-O-beta-D-xylosyl-1,3-(beta-D-galactosyl-1,2)-beta-D-glucuronide-28-O-beta-D-xylosyl-1,4-alpha-L-rhamnosyl-1,2-beta-D-fucoside + UDP-D-xylose <=> Quillaic acid 3-O-beta-D-xylosyl-1,3-(beta-D-galactosyl-1,2)-beta-D-glucuronide-28-O-beta-D-xylosyl-1,3-beta-D-xylosyl-1,4-alpha-L-rhamnosyl-1,2-beta-D-fucoside + UDP

## Compounds
- UDP (C00015, C9H14N2O12P2)
- UDP-D-xylose (C00190, C14H22N2O16P2)
- Quillaic acid 3-O-beta-D-xylosyl-1,3-(beta-D-galactosyl-1,2)-beta-D-glucuronide-28-O-beta-D-xylosyl-1,4-alpha-L-rhamnosyl-1,2-beta-D-fucoside (C22660, C64H100O32)
- Quillaic acid 3-O-beta-D-xylosyl-1,3-(beta-D-galactosyl-1,2)-beta-D-glucuronide-28-O-beta-D-xylosyl-1,3-beta-D-xylosyl-1,4-alpha-L-rhamnosyl-1,2-beta-D-fucoside (C22662, C69H108O36)

## Substrate-product pairs
- Quillaic acid 3-O-beta-D-xylosyl-1,3-(beta-D-galactosyl-1,2)-beta-D-glucuronide-28-O-beta-D-xylosyl-1,4-alpha-L-rhamnosyl-1,2-beta-D-fucoside / Quillaic acid 3-O-beta-D-xylosyl-1,3-(beta-D-galactosyl-1,2)-beta-D-glucuronide-28-O-beta-D-xylosyl-1,3-beta-D-xylosyl-1,4-alpha-L-rhamnosyl-1,2-beta-D-fucoside (RC00049)

## Pathways
- Biosynthesis of various plant secondary metabolites (map00999)

## Enzymes
- (EC 2.4.2.-)

## Orthologs
- quillaic acid 3-O-Xyl/L-Rha-1,3-(Gal-1,2)-GlcA-28-O-Xyl-1,4-L-Rha-1,2-Fuc beta-1,3-xylosyltransferase (UGT73CY3, K26492)

## Comment
- xylosyltransferase

## References
- Reed J et al. Elucidation of the pathway for biosynthesis of saponin adjuvants from the soapbark tree. Science 379:1252-1264 (2023) PMID:36952412
